Reaction: 1,2-Diacyl-sn-glycerol(14:0/18:1(9Z)) + CDP-ethanolamine = Phosphatidylethanolamine(14:0/18:1(9Z)) + CMP
Not balanced or not checked.
Compounds:
- 1,2-Diacyl-sn-glycerol(14:0/18:1(9Z)) (MNXM1091503; biggM:12dgr1401819Z)
- CDP-ethanolamine (MNXM1103456; chebi:57876), C11H19N4O11P2, charge -1, SMILES NC1=NC(=O)N([C@@H]2O[C@H](COP(=O)([O-])OP(=O)([O-])OCC[NH3+])[C@@H](O)[C@H]2O)C=C1
- Phosphatidylethanolamine(14:0/18:1(9Z)) (MNXM1093838; biggM:pe1401819Z)
- CMP (MNXM1103302; chebi:60377), C9H12N3O8P, charge -2, SMILES NC1=NC(=O)N([C@@H]2O[C@H](COP(=O)([O-])[O-])[C@@H](O)[C@H]2O)C=C1

The same reaction in each source database:
- BiGG: CMP C9H12N3O8P + H+ + Phosphatidylethanolamine(14:0/18:1(9Z)) = CDPethanolamine C11H19N4O11P2 + 1,2-Diacyl-sn-glycerol(14:0/18:1(9Z))

Names: CDP-ethanolamine: diacylglycerol ethanolamine phosphotransferase (14:0/18:1(9Z))

Source identifiers: BiGG ETHAPT_MYRS_OLE_c
MetaNetX MNXR156250
